Reaction catalysed:
- L-tyrosine + O2 + H2O + H(+) = (4-hydroxyphenyl)acetaldehyde + H2O2 + NH4(+) + CO2
Rhea reactions: L-tyrosine + O2 + H2O + H(+) = (4-hydroxyphenyl)acetaldehyde + H2O2 + NH4(+) + CO2 (RHEA:55528)
Cofactors recorded on its proteins: pyridoxal 5'-phosphate (2)

Swiss-Prot proteins (2 in 2 organisms):
- Petroselinum crispum (Parsley) (Petroselinum hortense): AAS (Q06086)
- Rhodiola rosea (Roseroot) (Sedum rhodiola): 4HPAAS (A0A2I6B3P0)

This is EC 4.1.1.108, 4-hydroxyphenylacetaldehyde synthase.
Class: Lyases (EC 4.-.-.-) > Carbon-carbon lyases (EC 4.1.-.-) > Carboxy-lyases (EC 4.1.1.-)
Comments:
- The enzyme, isolated from the the plant Petroselinum crispum (parsley), catalyzes the production of 4-hydroxyphenylacetaldehyde directly from L-tyrosine.
- Tyramine is not formed as an intermediate.
- The enzyme has a low activity with L-dopa (cf. EC 4.1.1.107).
